Enzyme: solabiose phosphorylase
EC 2.4.1.389
Class: Transferases > Glycosyltransferases > Hexosyltransferases
Systematic name: solabiose:phosphate alpha-D-glucosyltransferase

## Reaction
  solabiose + phosphate = D-galactose + alpha-D-glucose 1-phosphate

## Reactions in KEGG
  Solabiose + Orthophosphate <=> D-Galactose + D-Glucose 1-phosphate (R13002)

## Substrates
  solabiose; phosphate

## Products
  D-galactose; alpha-D-glucose 1-phosphate

## Comment
  The enzyme, characterized from the bacterium Paenibacillus borealis, belongs to glycoside hydrolase family 94 (GH94).

## Orthologs
  solabiose phosphorylase (K25919)

## History
  EC 2.4.1.389 created 2022

## References
  Saburi W et al. Discovery of solabiose phosphorylase and its application for enzymatic synthesis of solabiose from sucrose and lactose. Sci Rep 12:259 (2022) PMID:34997180
